Ortholog: PAH dioxygenase small subunit
KEGG ortholog K11944
Symbol: nidB
EC: 1.13.11.-

Reactions catalysed:
  Phenanthrene + NADH + H+ + Oxygen <=> (+)-cis-3,4-Dihydrophenanthrene-3,4-diol + NAD+ (R05843)

Pathways:
  Polycyclic aromatic hydrocarbon degradation (map00624)
  Metabolic pathways (map01100)
  Microbial metabolism in diverse environments (map01120)
  Degradation of aromatic compounds (map01220)

References:
  Khan AA et al. Molecular cloning, nucleotide sequence, and expression of genes encoding a polycyclic aromatic ring dioxygenase from Mycobacterium sp. strain PYR-1. Appl Environ Microbiol 67:3577-85 (2001) PMID:11472934
